Relations of Homo sapiens MIR326 in Comparative Toxicogenomics Database, through Pathway Commons
Pathway Commons computed the links between genes from records about chemicals. Many just mean that two genes share a chemical or a treatment in the cited papers.

MIR326 changes the state of CASP1 [PMID 32968928]; IL1B [PMID 32968928].
MIR326 controls expression of ELAVL1 [PMID 32968928]; IL1B [PMID 32968928]; IL6 [PMID 32968928]; NLRP3 [PMID 32968928]; PYCARD [PMID 32968928].
MIR326 has its expression controlled by HOTAIR [PMID 32968928].
MIR326 is affected by 17beta-estradiol [PMID 22113133, 36828454]; N-methyl-4-phenylpyridinium [PMID 32968928].